Organism: Mus musculus

Ligands in cell-cell communication lists:
1. F2 (Prothrombin): listed by Baccin 2020, Cain 2020, CellChatDB v2, CellTalkDB, ConnectomeDB2025, LIANA mouse consensus, NicheNet v1, OmniPath ligrecextra, Skelly 2018, Yuzwa 2016; PARs signalling; secreted signaling; KEGG: mmu04080; inferred from the human pair; stimulation; ecm ligand; curators' verdict: not expressed; PMID 11356985, 10978167
2. Plg (Plasminogen): listed by Baccin 2020, Cain 2020, ConnectomeDB2025, LIANA mouse consensus, NicheNet v1, OmniPath ligrecextra, Skelly 2018; inferred from the human pair; predicted; stimulation; secreted ligand; curators' verdict: not expressed; PMID 10978167, 9020112, 12604689
3. Ctsg (Cathepsin G): listed by CellChatDB v2, NicheNet v1, OmniPath ligrecextra; PARs signalling; secreted signaling; KEGG: mmu04080; predicted; inhibition; PMID 10978167
4. Gzma (Granzyme A): listed by CellChatDB v2, LIANA mouse consensus, OmniPath ligrecextra; PARs signalling; secreted signaling; KEGG: mmu04080; stimulation
5. Try4 (Trypsin-4): listed by CellChatDB v2, LIANA mouse consensus, OmniPath ligrecextra; PARs signalling; secreted signaling; KEGG: mmu04080; stimulation; PMID 10978167
6. Try5 (Trypsin-5): listed by CellChatDB v2, LIANA mouse consensus, OmniPath ligrecextra; PARs signalling; secreted signaling; KEGG: mmu04080; stimulation; PMID 10978167
7. Prss2 (Anionic trypsin-2): listed by CellChatDB v2, LIANA mouse consensus; PARs signalling; secreted signaling; KEGG: mmu04080
8. Tpsb2 (Tryptase beta-2): listed by ConnectomeDB2025, LIANA mouse consensus; inferred from the human pair; PMID 9020112
9. Try10: listed by CellChatDB v2, LIANA mouse consensus; PARs signalling; secreted signaling; KEGG: mmu04080
10. Agt (Angiotensinogen): listed by NicheNet v1; predicted
11. Anxa1 (Annexin A1): listed by NicheNet v1; predicted
12. App (Amyloid-beta precursor protein): listed by NicheNet v1; predicted
13. Avp (Vasopressin-neurophysin 2-copeptin): listed by NicheNet v1; predicted
14. Cck (Cholecystokinin): listed by NicheNet v1; predicted
15. Edn1 (Endothelin-1): listed by NicheNet v1; predicted
16. Edn2 (Endothelin-2): listed by NicheNet v1; predicted
17. Edn3 (Endothelin-3): listed by NicheNet v1; predicted
18. F7 (Coagulation factor VII): listed by CellTalkDB; PMID 22019885
19. Gast (Gastrin): listed by NicheNet v1; predicted
20. Gcg (Pro-glucagon): listed by NicheNet v1; predicted
21. Ghrl (Appetite-regulating hormone): listed by NicheNet v1; predicted
22. Gnrh1 (Progonadoliberin-1): listed by NicheNet v1; predicted
23. Grp (Gastrin-releasing peptide): listed by NicheNet v1; predicted
24. Hcrt (Hypocretin neuropeptide precursor): listed by NicheNet v1; predicted
25. Kiss1 (Metastasis-suppressor KiSS-1): listed by NicheNet v1; predicted
26. Klk14 (Kallikrein-14): listed by CellChatDB v2; KLK signalling; secreted signaling; PMID 35102281
27. Klk4 (Kallikrein-4): listed by CellChatDB v2; KLK signalling; secreted signaling; PMID 35102281
28. Klk5: listed by CellChatDB v2; KLK signalling; secreted signaling; PMID 35102281, 33543017
29. Klk6: listed by CellChatDB v2; KLK signalling; secreted signaling; PMID 35102281
30. Klk7 (Kallikrein-7): listed by CellChatDB v2; KLK signalling; secreted signaling; PMID 33543017
31. Kng1 (Kininogen-1): listed by NicheNet v1; predicted
32. Nmb (Neuromedin-B): listed by NicheNet v1; predicted
33. Nms (Neuromedin-S): listed by NicheNet v1; predicted
34. Nmu (Neuromedin-U): listed by NicheNet v1; predicted
35. Npff (Pro-FMRFamide-related neuropeptide FF): listed by NicheNet v1; predicted
36. Nps (Neuropeptide S): listed by NicheNet v1; predicted
37. Nts (Neurotensin/neuromedin N): listed by NicheNet v1; predicted
38. Oxt (Oxytocin-neurophysin 1): listed by NicheNet v1; predicted
39. Pmch (Pro-MCH): listed by NicheNet v1; predicted
40. Prok1 (Prokineticin-1): listed by NicheNet v1; predicted
41. Prok2 (Prokineticin-2): listed by NicheNet v1; predicted
42. Prss3l: listed by CellChatDB v2; PARs signalling; secreted signaling; KEGG: mmu04080
43. Q4G0C2: listed by OmniPath ligrecextra; stimulation; PMID 10978167
44. Q792Y8: listed by OmniPath ligrecextra; stimulation; PMID 10978167
45. Q792Y9: listed by OmniPath ligrecextra; stimulation; PMID 10978167
46. Q792Z1: listed by OmniPath ligrecextra; stimulation; PMID 10978167
47. Q9Z1R9: listed by OmniPath ligrecextra; stimulation; PMID 10978167
48. Qrfp (Orexigenic neuropeptide QRFP): listed by NicheNet v1; predicted
49. Saa1 (Serum amyloid A-1 protein): listed by NicheNet v1; predicted
50. Tac1 (Protachykinin-1): listed by NicheNet v1; predicted
51. Tac2: listed by NicheNet v1; predicted
52. Trh (Pro-thyrotropin-releasing hormone): listed by NicheNet v1; predicted
53. Uts2 (Urotensin-2): listed by NicheNet v1; predicted
54. Uts2b (Urotensin-2B): listed by NicheNet v1; predicted
55. Xcl1 (Lymphotactin): listed by NicheNet v1; predicted

Receptor: F2rl1
Protein name: Proteinase-activated receptor 2